Organism: Homo sapiens

Complexes listed under this subunit:
1. IFNL1, [this subunit] [PDB; PDB:3og4, PDB:3og6]

Subunit: IFNLR1